# NACHT, LRR and PYD domains-containing protein 6
KEGG ortholog K20863
Symbol: NLRP6, NALP6

Pathways:
  NOD-like receptor signaling pathway (map04621)

Functional classification:
  KEGG Orthology (KO) > Brite Hierarchies > Protein families: signaling and cellular processes > Pattern recognition receptors
  Pattern recognition receptors > Cytoplasmic pattern recognition receptors > NOD-like receptors

Genes in model organisms:
  Homo sapiens (human): NLRP6
  Mus musculus (house mouse): Nlrp6
  Rattus norvegicus (rat): Nlrp6

References:
  Wang L et al. PYPAF7, a novel PYRIN-containing Apaf1-like protein that regulates activation of NF-kappa B and caspase-1-dependent cytokine processing. J Biol Chem 277:29874-80 (2002) doi:10.1074/jbc.M203915200
